Proposed pathway for the induction of EC PAF synthesis by VEGF
Regulation of VEGF-induced endothelial cell PAF synthesis: role of p42/44 MAPK, p38 MAPK and PI3K pathways. Pascal N Bernatchez, et al. Br J Pharmacol. 2001 Nov;134(6):1253-1262. PMC1573057, F10

Proposed pathway for the induction of EC PAF synthesis by VEGF. The synthesis of PAF upon Flk-1 autophosphorylation by VEGF is predominantly mediated through the activation of a Ras-independent pathway (PLCγ and PKC) (solid line), promoting the downstream activation of the Raf and p42/44 MAPK pathway. In addition, VEGF activates the MKK-3/6 which induces the activation of p38 MAPK. Both p42/44 and p38 MAPK are known to activate the phospholipid remodelling pathway which leads to PAF synthesis. Meanwhile, Flk-1 autophosphorylation also activates PI3K, which appears to act as a negative regulator of PAF synthesis in BAEC (dashed line). Since VEGF-induced p42/44 and p38 MAPK phosphorylation were not affected by Wortmannin or LY294002, PI3K likely exerts its inhibitory effect downstream of p42/44 and p38 MAPK. Hence, the PI3K pathway might act on PAF synthesis in BAEC by downregulating the activity of the phospholipid remodelling pathway.

Possible Homo sapiens genes, matched automatically to the figure's text: PRKCZ, PIK3CA, PIK3R4, PRKCI, MAPK3, PIK3R6, PRKCH, MAPK8, PRKCQ, PIK3CB, PGF, KDR, MAPK14, MAPK1, VEGFD, MAPK13, PIK3R5, PRKCD, VEGFB, MAPK11, PRKCB, RAF1, PRKCE, PRKCG, ARAF, PRKD3, BRAF, VEGFA, MAPK12, PRKCA, PIK3R3, PLCG2, MAP2K6, MAPK10, PIK3CD, PIK3CG, PLCG1, VEGFC, MAPK9
